Complement Anaphylatoxins, C5a and C3a, Suppress Interferon-Beta Production in Response to Listeria monocytogenes by Inhibition of the Cyclic Dinucleotide-Activated Cytosolic Surveillance Pathway
The Complement Anaphylatoxins, C5a and C3a, Suppress Interferon-Beta Production in Response to Listeria monocytogenes by Inhibition of the Cyclic Dinucleotide-Activated Cytosolic Surveillance Pathway. Stacey L. Mueller-Ortiz, et al. J Immunol. ;198(8):3237-3244. PMC5398560, F6

During infection Lm- derived CDNs (c-di-AMP) are recognized by the host cell cytosolic pathway by binding to BTK-activated DDX41, which in turn recruits STING. TBK1 and p38 are subsequently recruited and phosphorylated, facilitating activation of IRF3-mediated transcription of Ifnb1. From the data presented here, C3a and C5a, via signaling on binding their respective receptors (C3aR and C5aR1), suppress IFN-β production at two different stages of this innate CDN-activated cytosolic surveillance pathway (shown in red) --- (1) by inhibiting BTK-mediated activation of DDX41 and (2) by reduction of DDX41 and STING protein expression.

Automatic matches of the figure's words to Homo sapiens gene names (unchecked): BTK, DDX41, TBK1, IRF3, IFNB1
